Pathway figure: Illustrates the mitigation of heavy metal (HM) stress through AMF by employing chelating agents
Paper: Arbuscular mycorrhizal fungi as integrative modulators of plant tolerance to drought, salinity, and heavy metal stress: mechanistic insights and future directions. Mutaz Mohammed Abdallah, et al. J Genet Eng Biotechnol. 2026 Mar;24(1). PMC12800515, F5

Caption: Illustrates the mitigation of heavy metal (HM) stress through AMF by employing chelating agents. The figure depicts the uptake of heavy metals facilitated by zinc and iron-like protein (ZIP) transporters and other ion channels. Upon entering the cytosol, HM ions activate the enzyme phytochelatin synthase (PCS), which catalyzes the formation of phytochelatins (PCs) from glutathione (GSH). GSH is synthesized from glutamate (Glu) and cysteine (Cys) through the transfer of γ-glutamyl-cysteinyl (γ Glu-Cys) conjugates, a process mediated by glutathione synthetase (GS). PCs then bind to cytosolic HM ions, forming heavy metal-phytochelatin (HM-PC) complexes that are transported into the vacuole via ATP-binding cassettes (ABC), P1B ATPase (P1B), and various transporters, including heavy metal ATPases (HMA) and natural resistance-associated macrophage proteins (NRAMP). Moreover, HM ions contribute to generating reactive oxygen species (ROS), such as superoxide radicals (O2−). These radicals are dissimulated by superoxide dismutase (SOD), resulting in the production of hydrogen peroxide (H2O2), which is subsequently decomposed into water (H2O) by ascorbate peroxidase (APX) and catalase (CAT). Additional enzymes involved in this process include peroxidase (POD), glutathione peroxidase (GPX), and glutathione reductase (GR). Additionally, the mycorrhizal pathway encompasses several metal transporters that facilitate the transfer of metals from the extraradical mycelium (ERM) to the intraradical mycelium (IRM) and ultimately to the plant root at the symbiotic interface. These transporters include a fungal copper transporter, iron permease, manganese transporter, and zinc transporter. Figure generated using Biorender (https://www.biorender.com/)
